Pathway: L-histidine biosynthesis
Organism: Pseudomonas aeruginosa (strain ATCC 15692 / DSM 22644 / CIP 104116 / JCM 14847 / LMG 12228 / 1C / PRS 101 / PAO1)

Class: Amino-acid biosynthesis

Sub-pathway: L-histidine from 5-phospho-alpha-D-ribose 1-diphosphate
Step 1 of 9: ATP phosphoribosyltransferase, gene hisG (PA4449), UniProt Q9HVW8, EC 2.4.2.17
  1-(5-phospho-beta-D-ribosyl)-ATP + diphosphate = 5-phospho-alpha-D-ribose 1-diphosphate + ATP [RHEA:18473]
  Location: Cytoplasm
  Function: Catalyzes the condensation of ATP and 5-phosphoribose 1-diphosphate to form N'-(5'-phosphoribosyl)-ATP (PR-ATP). Has a crucial role in the pathway because the rate of histidine biosynthesis seems to be controlled primarily by regulation of HisG enzymatic activity (By similarity).
Step 1 of 9: ATP phosphoribosyltransferase regulatory subunit, gene hisZ (PA4939), UniProt Q9HUM5
  Location: Cytoplasm
  Function: Required for the first step of histidine biosynthesis. May allow the feedback regulation of ATP phosphoribosyltransferase activity by histidine (By similarity).
Step 2 of 9: Phosphoribosyl-ATP pyrophosphatase, gene hisE (PA5067), UniProt Q9HUB6, EC 3.6.1.31
  1-(5-phospho-beta-D-ribosyl)-ATP + H2O = 1-(5-phospho-beta-D-ribosyl)-5'-AMP + diphosphate + H(+) [RHEA:22828]
  Location: Cytoplasm
Step 3 of 9: Phosphoribosyl-AMP cyclohydrolase, gene hisI (PA5066), UniProt Q9HUB7, EC 3.5.4.19
  1-(5-phospho-beta-D-ribosyl)-5'-AMP + H2O = 1-(5-phospho-beta-D-ribosyl)-5-[(5-phospho-beta-D-ribosylamino)methylideneamino]imidazole-4-carboxamide [RHEA:20049]
  Cofactors: Mg(2+), Zn(2+)
  Location: Cytoplasm
  Function: Catalyzes the hydrolysis of the adenine ring of phosphoribosyl-AMP.
  Evidence for the pathway: by sequence model
Step 4 of 9: 1-(5-phosphoribosyl)-5-[(5-phosphoribosylamino)methylideneamino] imidazole-4-carboxamide isomerase, gene hisA (PA5141), UniProt Q9HU43, EC 5.3.1.16
  1-(5-phospho-beta-D-ribosyl)-5-[(5-phospho-beta-D-ribosylamino)methylideneamino]imidazole-4-carboxamide = 5-[(5-phospho-1-deoxy-D-ribulos-1-ylimino)methylamino]-1-(5-phospho-beta-D-ribosyl)imidazole-4-carboxamide [RHEA:15469]
  Location: Cytoplasm
Step 5 of 9: Imidazole glycerol phosphate synthase subunit hisF1, gene hisF1 (PA5140), UniProt Q9HU44, EC 4.3.2.10
  5-[(5-phospho-1-deoxy-D-ribulos-1-ylimino)methylamino]-1-(5-phospho-beta-D-ribosyl)imidazole-4-carboxamide + L-glutamine = D-erythro-1-(imidazol-4-yl)glycerol 3-phosphate + 5-amino-1-(5-phospho-beta-D-ribosyl)imidazole-4-carboxamide + L-glutamate + H(+) [RHEA:24793]
  Location: Cytoplasm
  Function: IGPS catalyzes the conversion of PRFAR and glutamine to IGP, AICAR and glutamate. The HisF subunit catalyzes the cyclization activity that produces IGP and AICAR from PRFAR using the ammonia provided by the HisH subunit (By similarity).
Step 5 of 9: Putative imidazole glycerol phosphate synthase subunit hisF2, gene hisF2 (PA3151), UniProt P72139, EC 4.3.2.10
  5-[(5-phospho-1-deoxy-D-ribulos-1-ylimino)methylamino]-1-(5-phospho-beta-D-ribosyl)imidazole-4-carboxamide + L-glutamine = D-erythro-1-(imidazol-4-yl)glycerol 3-phosphate + 5-amino-1-(5-phospho-beta-D-ribosyl)imidazole-4-carboxamide + L-glutamate + H(+) [RHEA:24793]
  Location: Cytoplasm
Step 5 of 9: Imidazole glycerol phosphate synthase subunit HisH 1, gene hisH1 (PA5142), UniProt Q9HU42, EC 4.3.2.10, 3.5.1.2
  5-[(5-phospho-1-deoxy-D-ribulos-1-ylimino)methylamino]-1-(5-phospho-beta-D-ribosyl)imidazole-4-carboxamide + L-glutamine = D-erythro-1-(imidazol-4-yl)glycerol 3-phosphate + 5-amino-1-(5-phospho-beta-D-ribosyl)imidazole-4-carboxamide + L-glutamate + H(+) [RHEA:24793]
  L-glutamine + H2O = L-glutamate + NH4(+) [RHEA:15889]
  Location: Cytoplasm
Step 5 of 9: Imidazole glycerol phosphate synthase subunit HisH 2, gene hisH2 (PA3152), UniProt P72138, EC 4.3.2.10, 3.5.1.2
  5-[(5-phospho-1-deoxy-D-ribulos-1-ylimino)methylamino]-1-(5-phospho-beta-D-ribosyl)imidazole-4-carboxamide + L-glutamine = D-erythro-1-(imidazol-4-yl)glycerol 3-phosphate + 5-amino-1-(5-phospho-beta-D-ribosyl)imidazole-4-carboxamide + L-glutamate + H(+) [RHEA:24793]
  L-glutamine + H2O = L-glutamate + NH4(+) [RHEA:15889]
  Location: Cytoplasm
Step 6 of 9: Imidazoleglycerol-phosphate dehydratase, gene hisB (PA5143), UniProt Q9HU41, EC 4.2.1.19
  D-erythro-1-(imidazol-4-yl)glycerol 3-phosphate = 3-(imidazol-4-yl)-2-oxopropyl phosphate + H2O [RHEA:11040]
  Location: Cytoplasm
  Evidence for the pathway: by sequence model
Step 7 of 9: Histidinol-phosphate aminotransferase 1, gene hisC1 (PA4447), UniProt Q9HVX0, EC 2.6.1.9
  L-histidinol phosphate + 2-oxoglutarate = 3-(imidazol-4-yl)-2-oxopropyl phosphate + L-glutamate [RHEA:23744]
  Cofactors: pyridoxal 5'-phosphate
Step 7 of 9: Histidinol-phosphate aminotransferase 2, gene hisC2 (PA3165), UniProt Q9HZ68, EC 2.6.1.9
  L-histidinol phosphate + 2-oxoglutarate = 3-(imidazol-4-yl)-2-oxopropyl phosphate + L-glutamate [RHEA:23744]
  Cofactors: pyridoxal 5'-phosphate
Step 8 of 9: Histidinol-phosphatase, gene PA0335, UniProt Q9I6F6, EC 3.1.3.15
  L-histidinol phosphate + H2O => L-histidinol + phosphate [RHEA:14465] PMID:31862725
  Cofactors: Mg(2+)
  Evidence for the pathway: curator inference (PMID:31862725)
Step 9 of 9: Histidinol dehydrogenase, gene hisD (PA4448), UniProt Q9HVW9, EC 1.1.1.23
  L-histidinol + 2 NAD(+) + H2O = L-histidine + 2 NADH + 3 H(+) [RHEA:20641]
  Cofactors: Zn(2+)
  Evidence for the pathway: by sequence model
